Curated chemical-gene interactions, Comparative Toxicogenomics Database
Organism: Mus musculus

The compound results in increased expression of mRNA:
- Adipoq, Cd36, Fabp4 (PMID 19048458)

The compound affects the expression of mRNA:
- Pparg (PMID 19048458)

Interactions in context:
- 2-chloro-5-nitrobenzanilide inhibits the reaction [the compound results in increased expression of ADIPOQ mRNA] (PMID 19048458)
- the compound inhibits the reaction [SLC22A12 protein affects the transport of Uric Acid] (PMID 14747372)
- the compound inhibits the reaction [SLC2A9 protein results in increased uptake of Uric Acid] (PMID 19587147)

Effects on cell and tissue processes:
- the compound results in decreased liver regeneration, in Hepatocytes, Cell Membrane, Bile Canaliculi (PMID 31102694)
- the compound results in increased negative regulation of organelle organization, in Hepatocytes, Cell Membrane, Bile Canaliculi (PMID 31102694)

Compound: Benzbromarone (MeSH D001553)
